incomplete reductive TCA cycle

Organisms with evidence: Sulfurisphaera tokodaii str. 7, Methanothermobacter thermautotrophicus str. Delta H, Thermotoga maritima, Trichomonas vaginalis, Clostridium acetobutylicum, Hydrogenobacter thermophilus, Pyrococcus furiosus, Methanococcus maripaludis, Chlamydomonas reinhardtii, Mycolicibacterium smegmatis, Homo sapiens, Aspergillus terreus, Arabidopsis thaliana, Methylorubrum extorquens AM1, Medicago sativa, Sus scrofa, Mytilus trossulus, Mycobacterium tuberculosis H37Rv, Triticum aestivum, Escherichia coli str. K-12 substr. MG1655, Helicobacter pylori 26695, Ascaris suum, Trypanosoma brucei, Advenella mimigardefordensis DPN7
Source: MetaCyc
The source copy stores no step order; order and directions below are inferred from shared metabolites.

Identifier: P42-PWY
Synonyms: citric acid cycle variant; tricarboxylic acid cycle variant; TCA cycle variation I; incomplete reductive tricarboxylic acid cycle
Pathway class: Reductive TCA Cycles
Part of: Methanobacterium thermoautotrophicum biosynthetic metabolism
Expected taxonomic range: Methanomicrobia; Methanococci; Methanobacteria

Reaction steps:
1. acetyl-CoA + CO2 + 2 reduced ferredoxin [iron-sulfur] cluster + H+ <=> pyruvate + coenzyme A + 2 oxidized ferredoxin [iron-sulfur] cluster (EC 1.2.7.1; PYRUFLAVREDUCT-RXN)
   enzyme: pyruvate:ferredoxin oxidoreductase [Sulfolobus tokodaii], encoded by ST2300 (P72578); cofactors: a [4Fe-4S] iron-sulfur cluster, thiamine diphosphate, Mg2+
   enzyme: pyruvate synthase [Methanothermobacter thermautotrophicus], encoded by porA (MTH_1739) + porB (MTH_1738) + porC (MTH_1740) + porD (MTH_1740.1); cofactors: a [4Fe-4S] iron-sulfur cluster
   enzyme: pyruvate:ferredoxin oxidoreductase, gene not recorded; cofactors: thiamine diphosphate
   enzyme: pyruvate synthase, gene not recorded
   enzyme: pyruvate:ferredoxin oxidoreductase, gene not recorded (protein α subunit + β subunit); cofactors: a [4Fe-4S] iron-sulfur cluster, thiamine diphosphate; inhibited by coenzyme A (competitive)
   enzyme: pyruvate-ferredoxin oxidoreductase, gene not recorded
   enzyme: pyruvate:ferredoxin oxidoreductase [Thermotoga maritima], encoded by porA (TM_0017) + porB (TM_0018) + porC (TM_0015) + porD (TM_0016); cofactors: a [2Fe-2S] iron-sulfur cluster, a [4Fe-4S] iron-sulfur cluster, thiamine diphosphate; inhibited by nitrite
   enzyme: pyruvate:ferredoxin oxidoreductase [Trichomonas vaginalis], encoded by pfoA (Q27088); cofactors: a [4Fe-4S] iron-sulfur cluster, thiamine diphosphate; inhibited by acetyl-CoA (competitive)
   enzyme: pyruvate synthase [Clostridium acetobutylicum], encoded by pfoA (Q97GY6); cofactors: thiamine diphosphate; inhibited by coenzyme A
   enzyme: pyruvate-ferredoxin oxidoreductase, gene not recorded (protein pyruvate-ferredoxin oxidoreductase subunit); cofactors: thiamine, an iron-sulfur cluster
   enzyme: pyruvate:ferredoxin oxidoreductase [Hydrogenobacter thermophilus], encoded by porA (Q9LBF9) + porB (Q9LBF8) + porG (Q9LBF7) + porD (Q9LBG0)
   enzyme: pyruvate ferredoxin oxidoreductase, gene not recorded (protein pyruvate ferredoxin oxidoreductase α subunit + pyruvate ferredoxin oxidoreductase β subunit + pyruvate ferredoxin oxidoreductase δ subunit + pyruvate ferredoxin oxidoreductase γ subunit)
   enzyme: pyruvate:ferredoxin oxidoreductase, gene not recorded
   enzyme: pyruvate synthase [Pyrococcus furiosus], encoded by porG, porD, porB, porA
   enzyme: pyruvate synthase [Hydrogenobacter thermophilus], encoded by porE
   enzyme: pyruvate synthase [Methanococcus maripaludis], encoded by porD, porC, porB, porA
   enzyme: pyruvate synthase [Chlamydomonas reinhardtii], encoded by PFR1
2. pyruvate + hydrogencarbonate + ATP => H+ + oxaloacetate + ADP + phosphate (EC 6.4.1.1; PYRUVATE-CARBOXYLASE-RXN)
   enzyme: pyruvate carboxylase [Mycobacterium smegmatis], encoded by pyc (Q9F843); cofactors: biotin; activated by Mg2+ (allosteric), acetyl-CoA (allosteric), Co2+ (allosteric), Mn2+ (allosteric); inhibited by L-aspartate
   enzyme: pyruvate carboxylase [Methanothermobacter thermautotrophicus], encoded by pycA (MTH_1917) + pycB (MTH_1107); cofactors: biotin; activated by Mg2+ (allosteric); inhibited by 2-oxoglutarate, ADP
   enzyme: pyruvate carboxylase [Homo sapiens], encoded by PC (P11498); located in mitochondrial lumen, mitochondrion, cytoplasm
   enzyme: pyruvate carboxylase [Aspergillus terreus], encoded by pyc (O93918); cofactors: biotin
   enzyme: pyruvate carboxylase [Methanococcus maripaludis], encoded by picB (Q6M0D1) + picA (Q6M0D0)
3. oxaloacetate + NADH + H+ <=> (S)-malate + NAD+ (EC 1.1.1.37; MALATE-DEH-RXN)
   enzyme: malate dehydrogenase [Arabidopsis thaliana], encoded by AT5G09660 (At5g09660), AT1G53240 (At1g53240), AT2G22780 (At2g22780)
   enzyme: malate dehydrogenase (NAD-linked) [Methylobacterium extorquens], encoded by mdh (MexAM1_META1p1537)
   enzyme: malate dehydrogenase (NAD) [Arabidopsis thaliana], encoded by At3G47520 (At3g47520); located in chloroplast
   enzyme: malate dehydrogenase (NAD) [Medicago sativa], encoded by cMDH (O48905); located in cytosol
   enzyme: malate dehydrogenase [Sus scrofa], encoded by MDH1 (P11708)
   enzyme: malate dehydrogenase [Mytilus trossulus], encoded by cmdh (Q3S893)
   enzyme: malate dehydrogenase [Mycobacterium tuberculosis], encoded by mdh (Rv1240)
   enzyme: malate dehydrogenase [Homo sapiens], encoded by MDH1 (P40925)
   enzyme: malate dehydrogenase (NAD), gene not recorded
   enzyme: malate dehydrogenase [Triticum aestivum], encoded by cyMDH (A3KLL4); located in cytosol
   enzyme: malate dehydrogenase [Escherichia coli], encoded by mdh (b3236); located in membrane, cytosol
   enzyme: malate dehydrogenase, gene not recorded
   enzyme: malate dehydrogenase [Homo sapiens], encoded by MDH2 (P40926); located in mitochondrial lumen
4. (S)-malate <=> fumarate + H2O (EC 4.2.1.2; FUMHYDR-RXN)
   enzyme: fumarase [Helicobacter pylori], encoded by fumC (HP_1325)
   enzyme: fumarase B [Escherichia coli], encoded by fumB (b4122); inhibited by superoxide
   enzyme: fumarase [Escherichia coli], encoded by fumD (b1675), fumE (b2929); located in cytosol
   enzyme: fumarase, gene not recorded
   enzyme: fumarase [Arabidopsis thaliana], encoded by FUM2 (At5g50950); located in cytosol
   enzyme: fumarase [Ascaris suum], encoded by AY296131 (Q7Z1D9); inhibited by NAD+ (competitive), meso-tartrate (competitive), ATP (competitive)
   enzyme: fumarate hydratase [Homo sapiens], encoded by FH (P07954)
   enzyme: fumarase C [Escherichia coli], encoded by fumC (b1611); inhibited by citrate (competitive), tungstate (competitive); located in cytosol
   enzyme: fumarate hydratase, gene not recorded
   enzyme: fumarase A [Escherichia coli], encoded by fumA (b1612); cofactors: a [4Fe-4S] iron-sulfur cluster; inhibited by superoxide, 2-hydroxy-3-nitropropionate, Ag+, Cd2+, Zn2+, Hg2+
   enzyme: fumarase [Mycobacterium tuberculosis], encoded by fumC (Rv1098c)
5. a menaquinol [out] + fumarate <=> a menaquinone [out] + succinate (EC 1.3.5.1; R601-RXN)
   enzyme: fumarate reductase [Escherichia coli], encoded by frdA (b4154) + frdB (b4153) + frdC (b4152) + frdD (b4151); cofactors: a [2Fe-2S] iron-sulfur cluster, a [3Fe-4S] iron-sulfur cluster, a [4Fe-4S] iron-sulfur cluster, FAD; inhibited by malonate (competitive), pentachlorophenol (competitive), a ubiquinol analogue (competitive), a 2-alkyl-dinitrophenol derivative (competitive), oxaloacetate, 2-n-heptyl-4-hydroxyquinoline-N-oxide (noncompetitive), a 2-alkyl-dinitrophenol derivative (noncompetitive); located in inner membrane (sensu Gram-negative Bacteria), cytosol
   enzyme: fumarate reductase [Helicobacter pylori], encoded by frdC (HP_0193) + frdA (HP_0192) + frdB (HP_0191)
6. succinate + coenzyme A + ATP <=> succinyl-CoA + ADP + phosphate (EC 6.2.1.5; SUCCCOASYN-RXN)
   enzyme: succinyl-CoA synthetase [Trypanosoma brucei], encoded by Tb927.3.2230 (Q582T6) + Tb10.6k15.3250 (Q38AM2)
   enzyme: succinyl-CoA ligase [Homo sapiens], encoded by SUCLA2 (Q9P2R7) + SUCLG1 (P53597)
   enzyme: succinate-CoA ligase, gene not recorded
   enzyme: succinyl-CoA synthetase, gene not recorded
   enzyme: succinyl-CoA synthetase [Trichomonas vaginalis], encoded by α-SCS2 (P53400) + β-SCS (Q03184); cofactors: Mg2+
   enzyme: succinyl-CoA synthetase [Escherichia coli], encoded by sucD (b0729) + sucC (b0728); cofactors: Mg2+; activated by ADP; located in cytosol
   enzyme: succinyl-CoA synthetase, gene not recorded; cofactors: Mg2+
   enzyme: succinyl-CoA synthetase (ADP-forming) [Advenella mimigardefordensis DPN7], encoded by sucD (B3TZD9) + sucC (B3TZD8); cofactors: Mn2+
   enzyme: Succinyl-CoA ligase [Mycobacterium tuberculosis], encoded by sucD (Rv0952) + sucC (Rv0951)
7. succinyl-CoA + CO2 + 2 reduced ferredoxin [iron-sulfur] cluster + H+ <=> 2-oxoglutarate + coenzyme A + 2 oxidized ferredoxin [iron-sulfur] cluster (EC 1.2.7.3; 2-OXOGLUTARATE-SYNTHASE-RXN)
   enzyme: 2-oxoglutarate:ferredoxin oxidoreductase [Sulfolobus tokodaii], encoded by ST2300 (P72578); cofactors: a [4Fe-4S] iron-sulfur cluster, thiamine diphosphate, Mg2+
   enzyme: 2-oxoglutarate:acceptor oxidoreductase [Helicobacter pylori], encoded by oorD (O25310) + oorA (O25311) + oorB (O25312) + oorC (O25313)
   enzyme: 2-oxoglutarate synthase [Methanococcus maripaludis], encoded by korD (Q6LWM2) + korG (Q6LXN4) + korB (Q6LXN3) + korA (Q6M1B3)
   enzyme: 2-oxoglutarate:ferredoxin oxidoreductase [Hydrogenobacter thermophilus], encoded by korA (Q9AJM0) + korB (Q9AJL9)
   enzyme: 2-oxoglutarate:ferredoxin oxidoreductase [Mycobacterium tuberculosis], encoded by korB (Rv2454c) + korA (Rv2455c); cofactors: thiamine diphosphate
   enzyme: 2-oxoglutarate:ferredoxin oxidoreductase, gene not recorded (protein α subunit + β subunit); cofactors: a [4Fe-4S] iron-sulfur cluster, thiamine diphosphate; inhibited by coenzyme A (competitive)

Genes (53): ST2300, porA, porB, porC, porD, pfoA, porG, porE, PFR1, pyc, pycA, pycB, PC, picB, picA, AT5G09660, mdh, At3G47520, cMDH, MDH1, cmdh, AT1G53240, cyMDH, AT2G22780, MDH2, fumC, fumB, fumD, FUM2, AY296131, FH, fumE, fumA, frdA, frdB, frdC, frdD, Tb927.3.2230, Tb10.6k15.3250, SUCLA2, SUCLG1, α-SCS2, β-SCS, sucD, sucC, oorD, oorA, oorB, oorC, korD, korG, korB, korA
